Curated chemical-gene interactions, Comparative Toxicogenomics Database
Organism: Mus musculus

The compound affects the activity of protein:
- Esr1 (PMID 21251949)

Interactions in context:
- the compound binds to and results in increased activity of PPARG protein (PMID 33049310)

Compound: clorophene (MeSH C004660)
